PDGFA
Type: protein
Organism: Homo sapiens
Identifier: P04085
Protein name: Platelet-derived growth factor subunit A

Curated causal relations that act on it:
- PAX3-FOXO1 (fusion protein) increases the expression of PDGFA by transcriptional regulation.
  Evidence (PMID 25211658; Homo sapiens): Several deregulated signalling pathways enhance cell growth by modulating cell-cycle regulatory factors in RMS. The most frequently affected signalling pathways include the insulin-like growth factor (IGF), fibroblast growth factor (FGF), hepatocyte growth factor, and platelet-derived growth factor. In ARMS, PAX-FOXO1 activates these pathways by transcriptional activation of receptor genes including IGFR1, FGFR4, MET (c-Met), and PDGFRA.
- PAX7-FOXO1 (fusion protein) increases the expression of PDGFA by transcriptional regulation.
  Evidence (PMID 25211658; Homo sapiens): Several deregulated signalling pathways enhance cell growth by modulating cell-cycle regulatory factors in RMS. The most frequently affected signalling pathways include the insulin-like growth factor (IGF), fibroblast growth factor (FGF), hepatocyte growth factor, and platelet-derived growth factor. In ARMS, PAX-FOXO1 activates these pathways by transcriptional activation of receptor genes including IGFR1, FGFR4, MET (c-Met), and PDGFRA.